Uncovering Novel Pre-Treatment Molecular Biomarkers for Anti-TNF Therapeutic Response in Patients with Crohn’s Disease
Uncovering Novel Pre-Treatment Molecular Biomarkers for Anti-TNF Therapeutic Response in Patients with Crohn’s Disease. Min Seob Kwak, et al. J Funct Biomater. 2022 Jun;13(2):36. PMC9036297, F4

Expression changes of target genes in the chemokine signaling pathway associated with anti-TNF therapy resistance in Crohn’s disease mapped by colours: red: statistically significant increase in expression; green: statistically significant decrease in expression; and grey: expression statistically insignificant.

Candidate Homo sapiens genes, from OCR of the figure and alias matching: CRK, BAD, RHOD
